Organism: Bos taurus
Type: enzyme
General function: Involved in nucleic acid binding

Associated metabolites:
trans-Aconitic acid; Zinc

Protein: Unkempt homolog (Drosophila) (gene UNK, UniProt A1A4K6, BMDBP01780)